Riboflavin biosynthesis in Neisseria gonorrhoeae (strain ATCC 700825 / FA 1090)

Class: Cofactor biosynthesis

Sub-pathway: 5-amino-6-(D-ribitylamino)uracil from GTP
Step 1 of 4: GTP cyclohydrolase-2, gene ribA (NGO_1134), UniProt Q5F7N6, EC 3.5.4.25
  GTP + 4 H2O = 2,5-diamino-6-hydroxy-4-(5-phosphoribosylamino)-pyrimidine + formate + 2 phosphate + 3 H(+) [RHEA:23704]
  Cofactors: Zn(2+)
  Evidence for the pathway: by sequence model

Sub-pathway: riboflavin from 2-hydroxy-3-oxobutyl phosphate and 5-amino-6-(D-ribitylamino)uracil
Step 1 of 2: 6,7-dimethyl-8-ribityllumazine synthase, gene ribH (NGO_0257), UniProt Q5F9X9, EC 2.5.1.78
  (2S)-2-hydroxy-3-oxobutyl phosphate + 5-amino-6-(D-ribitylamino)uracil = 6,7-dimethyl-8-(1-D-ribityl)lumazine + phosphate + 2 H2O + H(+) [RHEA:26152]
  Function: Catalyzes the formation of 6,7-dimethyl-8-ribityllumazine by condensation of 5-amino-6-(D-ribitylamino)uracil with 3,4-dihydroxy-2-butanone 4-phosphate. This is the penultimate step in the biosynthesis of riboflavin.
  Evidence for the pathway: by sequence model
